DNA Double Strand Break Response

Organism: Homo sapiens
Source: Reactome R-HSA-5693606; GO: double-strand break repair (GO:0006302)

DNA double-strand break (DSB) response involves sensing of DNA DSBs by the MRN complex which triggers ATM activation. ATM phosphorylates a number of proteins involved in DNA damage checkpoint signaling, as well as proteins directly involved in the repair of DNA DSBs. For a recent review, please refer to Ciccia and Elledge, 2010.
References, PMID: 20965415

Parent pathway: DNA Double-Strand Break Repair
Contains the pathways:
- Sensing of DNA Double Strand Breaks (followed by: Recruitment and ATM-mediated phosphorylation of repair and signaling proteins at DNA double strand breaks)
- Recruitment and ATM-mediated phosphorylation of repair and signaling proteins at DNA double strand breaks

Genes (sub-pathways included) (61): ABL1, ABRAXAS1, APBB1, ATM, BABAM1, BABAM2, BAP1, BARD1, BAZ1B, BRCA1, BRCC3, CHEK2, EYA1, EYA2, EYA3, EYA4, H2AX, H2BC1, H2BC11, H2BC12, H2BC12L, H2BC13, H2BC14, H2BC15, H2BC17, H2BC21, H2BC26, H2BC3, H2BC4, H2BC5, H2BC9, H3-4, H4C1, HERC2, KAT5, KDM4A, KDM4B, KPNA2, MAPK8, MDC1, MRE11, NBN, NSD2, PIAS4, PPP5C, RAD50, RNF168, RNF8, RPS27A, SMARCA5, SUMO1, TP53, TP53BP1, UBA52, UBB, UBC, UBE2I, UBE2N, UBE2V2, UBXN1, UIMC1